Organism: Yersinia pestis

Sub-pathway: protein N(6)-(lipoyl)lysine from octanoyl-[acyl-carrier-protein]
Step 1 of 2: Octanoyltransferase, gene lipB (YPO2599), UniProt Q8ZDG9, EC 2.3.1.181
  octanoyl-[ACP] + L-lysyl-[protein] = N(6)-octanoyl-L-lysyl-[protein] + holo-[ACP] + H(+) [RHEA:17665]
  Location: Cytoplasm
  Evidence for the pathway: by sequence model
Step 2 of 2: Lipoyl synthase, gene lipA (YPO2598), UniProt Q8ZDH0, EC 2.8.1.8
  [[Fe-S] cluster scaffold protein carrying a second [4Fe-4S](2+) cluster] + N(6)-octanoyl-L-lysyl-[protein] + 2 oxidized [2Fe-2S]-[ferredoxin] + 2 S-adenosyl-L-methionine + 4 H(+) = [[Fe-S] cluster scaffold protein] + N(6)-[(R)-dihydrolipoyl]-L-lysyl-[protein] + 4 Fe(3+) + 2 hydrogen sulfide + 2 5'-deoxyadenosine + 2 L-methionine + 2 reduced [2Fe-2S]-[ferredoxin] [RHEA:16585]
  Cofactors: [4Fe-4S] cluster
  Location: Cytoplasm
  Function: Catalyzes the radical-mediated insertion of two sulfur atoms into the C-6 and C-8 positions of the octanoyl moiety bound to the lipoyl domains of lipoate-dependent enzymes, thereby converting the octanoylated domains into lipoylated derivatives.
  Evidence for the pathway: by sequence model

Pathway: protein lipoylation via endogenous pathway (protein modification) in Yersinia pestis.
